AMP biosynthesis via de novo pathway in Aquifex aeolicus (strain VF5)

Class: Purine metabolism

Sub-pathway: AMP from IMP
Step 1 of 2: Adenylosuccinate synthetase, gene purA (aq_1290), UniProt O67321, EC 6.3.4.4
  IMP + L-aspartate + GTP = N(6)-(1,2-dicarboxyethyl)-AMP + GDP + phosphate + 2 H(+) [RHEA:15753]
  Cofactors: Mg(2+)
  Location: Cytoplasm
  Evidence for the pathway: by sequence model
Step 2 of 2: Adenylosuccinate lyase, gene purB (aq_597), UniProt O66856, EC 4.3.2.2
  N(6)-(1,2-dicarboxyethyl)-AMP => fumarate + AMP [RHEA:16853]
  (2S)-2-[5-amino-1-(5-phospho-beta-D-ribosyl)imidazole-4-carboxamido]succinate => 5-amino-1-(5-phospho-beta-D-ribosyl)imidazole-4-carboxamide + fumarate [RHEA:23920]
  Function: Catalyzes two reactions in de novo purine nucleotide biosynthesis. Catalyzes the breakdown of 5-aminoimidazole- (N-succinylocarboxamide) ribotide (SAICAR or 2-[5-amino-1-(5-phospho-beta-D-ribosyl)imidazole-4-carboxamido]succinate) to 5-aminoimidazole-4-carboxamide ribotide (AICAR or 5-amino-1-(5-phospho-beta-D-ribosyl)imidazole-4-carboxamide) and fumarate, and of adenylosuccinate (ADS or N(6)-(1,2-dicarboxyethyl)-AMP) to adenosine monophosphate (AMP) and fumarate.
